4-((3,4-(methylenedioxy)benzyl)amino)-6-methoxyquinazoline
organism not stated, Comparative Toxicogenomics Database, MeSH C446602

4-((3,4-(methylenedioxy)benzyl)amino)-6-methoxyquinazoline analog results in decreased activity of protein:
- PDE5A (PMID 20177073)
